Text mining of the figure suggests these Homo sapiens genes: CDK6, CDK4, ATM, CCNE1, CDC25A, CDK2, SSB, ATR, WEE1, CDC25C, CDK1

Caption: Checkpoints occur at entry into S phase (the G1/S checkpoint), during replication (intra-S checkpoints) and entry into mitosis (the G2/M checkpoint). For S and G2/M phase checkpoints, ATR activates CHK1 following replication stress-induced SSBs, which subsequently activates WEE1 or inhibits CDC25 phosphatases, leading to deactivation of CDKs. The attenuated CyclinB/CDK1 activity results in the stoppage of G2 to M transition. For G1/S checkpoint, ATM activates CHK2 following DNA DSBs, which in part activates p53. Active p53 transcriptionally induces expression of the CDK inhibitor p21, leading to inhibition of CyclinD/CDK4/6 and CyclinE/CDK2 complexes, thus causing G1 arrest. Proteins contributing to cell-cycle progression are indicated in white boxes, and cell-cycle arrest in gray boxes. Abbreviations: ATM = ataxia-telangiectasia mutate; ATR = ataxia-telangiectasia and Rad3-related; CDC25 = cell division cycle 25; CDK = cyclin-dependent kinase; CHK = cell cycle checkpoint kinase; DSBs = double-strand breaks; SSBs = single-strand breaks
Paper: Targeting the PI3K pathway and DNA damage response as a therapeutic strategy in ovarian cancer. Tzu-Ting Huang, et al. Cancer Treat Rev. ;86:102021-102021. PMC7272282, F2
Pathway figure: Cell cycle checkpoints
